Pathway figure: Proposed mechanisms of Notch and Wnt/Beta-catenin signaling in GC progression
Paper: Luteolin suppresses gastric cancer progression by reversing epithelial-mesenchymal transition via suppression of the Notch signaling pathway. Ming-de Zang, et al. J Transl Med. 2017;15:52. PMC5327575, F7
Text mining of the figure suggests these Mus musculus genes: Notch1, Apc, oh

Caption: Proposed mechanisms of Notch and Wnt/β-catenin signaling in GC progression. When ligands bind to the Notch receptors, activated NICD translocates into the nucleus and forms a complex with activated β-catenin. The complex formation results in the regulation of target genes to induce cell proliferation and metastasis and inhibits apoptosis. Luteolin blocks the complex formation and inhibits cell proliferation and metastasis, and increases cell apoptosis, suggesting an anti-tumorigenic effect. Luteolin may be a drug for GC treatment
